Type: protein
Organism: Homo sapiens

Curated causal relations that act on it:
1. EGR1 (Early growth response protein 1) increases the expression of [this protein] by transcriptional regulation (indirect).
  Evidence (PMID 19106114; Mus musculus): EGR1 bound to two binding sites on the [this protein] promoter and this binding was increased by GNRH1. Mutation of either site or knockdown of endogenous EGR1 decreased basal and/or GNRH1-regulated promoter activity.
2. PITX1 (Pituitary homeobox 1) increases the expression of [this protein] by transcriptional regulation (indirect).
  Evidence (PMID 19106114; Mus musculus): GNRH1 induces expression of early growth response 1 (EGR1), which interacts with steroidogenic factor 1 (SF1) and paired-like homeodomain transcription factor 1 (PITX1) to regulate [this protein] promoter activity.
3. SF1 (Splicing factor 1) increases the expression of [this protein] by transcriptional regulation (indirect).
  Evidence (PMID 19106114; Mus musculus, LbetaT2 cell): The human [this protein] promoter also contains low and high affinity SF1 binding sites. Mutation of these elements or depletion of endogenous SF1 impaired basal and ligand-induced transcription.

Regulated entity: LHB
Identifier: P01229
Protein name: Lutropin subunit beta